# The Kinase/Phosphatase/Cyclic-GMP Synthase/Cyclic di-GMP Hydrolase (KPSH) Family (TC 9.B.34)

Transporter Classification Database family. Class 9: Incompletely Characterized Transport Systems; subclass 9.B: Putative transport proteins. Superfamily: BART Superfamily. 9 transport systems.

9.B.34.1.1  The diguanylate cyclase (GGDEF domain-containing) protein with N-terminal "transporter" or "receptor" domain with 6 TMSs, Dge1 (Mansour et al., 2007).
Example: Dge1 of Deinococcus geothermalis (Q1J0W6) [Bacteria]
Protein: Q1J0W6 - Diguanylate cyclase - Deinococcus geothermalis (strain DSM 11300) - 6 TMS - Vacuole membrane / Multi-pass membrane protein
Pfam: PF07694, PF00990

9.B.34.1.2  Transmembrane protein of 371 aas and 5 N-terminal TMSs. It is a positive regulator of cellulose biosynthesis, AdrA (Zogaj et al. 2001).
Example: AdrA of E. coli [Proteobacteria]
Protein: dgcC (P0AAP1) - Probable diguanylate cyclase DgcC - Escherichia coli (strain K12) - 5 TMS - Cell inner membrane / Multi-pass membrane protein

9.B.34.1.3  Putative diguanylate cyclase of 396 aas, with 6 N-terminal TMSs
Example: Diguanylate cyclase of Arthrospira platensis (Spirulina platensis) [Cyanobacteria]
Protein: D4ZZR3 - Putative diguanylate cyclase - Arthrospira platensis (strain NIES-39 / IAM M-135) - 6 TMS

9.B.34.1.4  Probable diguanylate cyclase of 564 aas with 1 N-terminal TMS and 1 central TMS, YedQ. May play a regulatory role in cellulose synthase activity (Hu et al. 2015).
Example: YedQ of E. coli
Protein: dgcQ (P76330) - Probable diguanylate cyclase DgcQ - Escherichia coli (strain K12) - 2 TMS - Cell inner membrane / Multi-pass membrane protein

9.B.34.1.5  Diguanylate cyclase (GGDEF) domain-containing protein of 906 aas and 10 N-terminal TMSs.
Example: DGC of Bacillus cereus
Protein: J7ZT93 - Diguanylate cyclase (GGDEF) domain-containing protein - Bacillus cereus HuA2-4 - 9 TMS

9.B.34.1.6  Putative diguanylate cyclase (GGDEF) with 272 aas and maybe 3 TMSs, two N-terminal, and one near the C-terminus. This protein is encoded within an operon that also codes a putative phenylpropeneoid ABC-type transporter (TC# 3.A.1.4.11) and a putative phenylacetate-CoA ligase (Q6N8W5).
Example: Putative diguanylate cyclase of Rhodopseudomonas palustris
Protein: Q6N8W3 - Putative diguanylate cyclase (GGDEF) - Rhodopseudomonas palustris (strain ATCC BAA-98 / CGA009) - 1 TMS

9.B.34.1.7  Hybrid sensor histidine kinase/response regulator of 802 aas and 6 N-terminal TMSs with homology to members of family 9.B.34 in the TM domain.
Example: SK-RR of Ahrensia sp.
Protein: MAS05117.1 - hybrid sensor histidine kinase/response regulator - Ahrensia sp. - 5 TMS

9.B.34.1.8  EAL domain-containing protein of 878 aas and 6 N-terminal TM
Example: EAL protein of Pseudomonas zhaodongensis
Protein: WP_128121392.1 - EAL domain-containing protein - Pseudomonas zhaodongensis - 5 TMS

9.B.34.1.9  Diguanylate cyclase/phosphodiesterase of 806 aas and 10 N-terminal TMSs.
Example: diGC of Mycolicibacterium rhodesiae
Protein: EHB50236.1 - diguanylate cyclase/phosphodiesterase - Mycolicibacterium rhodesiae JS60 - 10 TMS